Subunit: MCCC1
Organism: Homo sapiens

Complexes listed under this subunit:
- 3-methylcrotonyl-CoA carboxylase: MCCC1 x6, MCCC2 [CORUM, ComplexPortal, KEGG-MEDICUS, PDB, hu.MAP, hu.MAP2, hu.MAP3; PMID 14755292, 17360195, 22869039; PDB:8k2v, PDB:8xl8, PDB:8jxl, PDB:8j99, PDB:8xl7, PDB:8j7d, PDB:8j78, PDB:8j4z]